# CK1 delta

Organism: Mus musculus
Source: Phospho.ELM

Substrates and sites (1):
- Mdm2 (MDM2 proto-oncogene): S238 EHSGDCLDQDSVSDQFSVEFE; S240 SGDCLDQDSVSDQFSVEFEVE; S244 LDQDSVSDQFSVEFEVESLDS; PMID 15610030, 16055726
